Relations of Homo sapiens DONSON in Comparative Toxicogenomics Database, through Pathway Commons
Pathway Commons computed the links between genes from records about chemicals. Many just mean that two genes share a chemical or a treatment in the cited papers.

DONSON has its expression controlled by INS [PMID 28628672].
DONSON is affected by (-)-demecolcine [PMID 23649840]; 17beta-estradiol [PMID 19167446]; 2,3,7,8-tetrachlorodibenzodioxine [PMID 21570461, 22574217]; 3-isobutyl-1-methyl-7H-xanthine [PMID 28628672]; 4,4'-sulfonyldiphenol [PMID 28628672]; Enterolactone [PMID 19167446]; FR900359 [PMID 37730182]; Resveratrol [PMID 19167446]; Vincristine [PMID 23649840]; acrolein [PMID 32845096]; aflatoxin B1 [PMID 20106945, 22100608, 27153756]; benzo[a]pyrene [PMID 32234424]; benzo[a]pyrene diol epoxide I [PMID 20382639]; benzo[e]pyrene [PMID 30157460]; bisphenol A [PMID 25181051, 29275510, 30816183, 31601247, 34947998]; caffeine [PMID 35688186]; calcitriol [PMID 21592394]; cisplatin [PMID 21858171, 27594783]; coumestrol [PMID 19167446]; dexamethasone [PMID 28628672]; dicrotophos [PMID 28302478]; doxorubicin [PMID 29803840]; indometacin [PMID 28628672]; methapyrilene [PMID 30157460]; methyl methanesulfonate [PMID 23649840].
DONSON is affected by ozone [PMID 32845096]; palbociclib [PMID 22869556]; piroxicam [PMID 21858171]; sodium arsenite [PMID 28595984, 34032870]; sunitinib [PMID 31533062]; testosterone [PMID 21592394]; urethane [PMID 28818685]; valproic acid [PMID 25979313, 29154799].